ITGA6+ITGB1
Organism: Homo sapiens

Ligands in cell-cell communication lists:
LAMC1 (Laminin subunit gamma-1): listed by CellChatDB (via LIANA), CellChatDB v2, CellPhoneDB (via LIANA), LIANA consensus, OmniPath ligrecextra; LAMININ signalling; ecm-receptor; KEGG: hsa04512
LAMA1 (Laminin subunit alpha-1): listed by CellChatDB (via LIANA), CellChatDB v2, LIANA consensus, OmniPath ligrecextra; LAMININ signalling; ecm-receptor; KEGG: hsa04512
LAMA2 (Laminin subunit alpha-2): listed by CellChatDB (via LIANA), CellChatDB v2, LIANA consensus, OmniPath ligrecextra; LAMININ signalling; ecm-receptor; KEGG: hsa04512
LAMA3 (Laminin subunit alpha-3): listed by CellChatDB (via LIANA), CellChatDB v2, LIANA consensus, OmniPath ligrecextra; LAMININ signalling; ecm-receptor; KEGG: hsa04512
LAMA4 (Laminin subunit alpha-4): listed by CellChatDB (via LIANA), CellChatDB v2, LIANA consensus, OmniPath ligrecextra; LAMININ signalling; ecm-receptor; KEGG: hsa04512
LAMA5 (Laminin subunit alpha-5): listed by CellChatDB (via LIANA), CellChatDB v2, LIANA consensus, OmniPath ligrecextra; LAMININ signalling; ecm-receptor; KEGG: hsa04512
LAMB1 (Laminin subunit beta-1): listed by CellChatDB (via LIANA), CellChatDB v2, LIANA consensus, OmniPath ligrecextra; LAMININ signalling; ecm-receptor; KEGG: hsa04512
LAMB2 (Laminin subunit beta-2): listed by CellChatDB (via LIANA), CellChatDB v2, LIANA consensus, OmniPath ligrecextra; LAMININ signalling; ecm-receptor; KEGG: hsa04512
LAMB3 (Laminin subunit beta-3): listed by CellChatDB (via LIANA), CellChatDB v2, LIANA consensus, OmniPath ligrecextra; LAMININ signalling; ecm-receptor; KEGG: hsa04512
LAMC2 (Laminin subunit gamma-2): listed by CellChatDB (via LIANA), CellChatDB v2, LIANA consensus, OmniPath ligrecextra; LAMININ signalling; ecm-receptor; KEGG: hsa04512
LAMC3 (Laminin subunit gamma-3): listed by CellChatDB (via LIANA), CellChatDB v2, LIANA consensus, OmniPath ligrecextra; LAMININ signalling; ecm-receptor; KEGG: hsa04512
MDK (Midkine): listed by CellChatDB (via LIANA), CellChatDB v2, Cellinker (via LIANA), LIANA consensus; MK signalling; secreted signaling; PMID 28356350
ADAM9 (Disintegrin and metalloproteinase domain-containing protein 9): listed by ICELLNET v2; ECM interaction; PMID 15361064
CCN1 (CCN family member 1): listed by Baccin 2019 (via LIANA)
THBS1 (Thrombospondin-1): listed by Baccin 2019 (via LIANA)
TSPAN1 (Tetraspanin-1): listed by ICELLNET v2; Cell adhesion; PMID 18851943